Organism: Homo sapiens
Source: UniProt location, location

Members (4):
1. ABCC11, SLC22A17, TMEM138, VMP1

Category: Vacuole membrane